An enzyme

Reaction
* (1) adenosylcobalamin 5'-phosphate + H2O = adenosylcobalamin + phosphate
* (2) alpha-ribazole 5'-phosphate + H2O = alpha-ribazole + phosphate

Reactions in KEGG
* Adenosylcobalamin 5'-phosphate + H2O <=> Cobamide coenzyme + Orthophosphate (R11173)
* N1-(5-Phospho-alpha-D-ribosyl)-5,6-dimethylbenzimidazole + H2O <=> alpha-Ribazole + Orthophosphate (R04594)

Substrates
* adenosylcobalamin 5'-phosphate; H2O; alpha-ribazole 5'-phosphate

Products
* adenosylcobalamin; phosphate; alpha-ribazole

Pathways
* Porphyrin metabolism (map00860)
* Metabolic pathways (map01100)

This enzyme is adenosylcobalamin/alpha-ribazole phosphatase.
EC 3.1.3.73
Class: Hydrolases > Acting on ester bonds > Phosphoric-monoester hydrolases
Systematic name: adenosylcobalamin/alpha-ribazole-5'-phosphate phosphohydrolase
Also called: CobC; adenosylcobalamin phosphatase; alpha-ribazole phosphatase

Comment
* This enzyme catalyses the last step in the anaerobic (early cobalt insertion) pathway of adenosylcobalamin biosynthesis, characterized in Salmonella enterica [3].It also participates in a salvage pathway that recycles cobinamide into adenosylcobalamin [1].

Orthologs
* ribonuclease H / adenosylcobalamin/alpha-ribazole phosphatase (rhnA-cobC, K22316)
* alpha-ribazole phosphatase (cobC, phpB, K02226): E. coli cobC

History
* EC 3.1.3.73 created 2004, modified 2011

References
* O'Toole GA et al. The cobC gene of Salmonella typhimurium codes for a novel phosphatase involved in the assembly of the nucleotide loop of cobalamin. J Biol Chem 269:26503-11 (1994) PMID:7929373
* Warren MJ et al. The biosynthesis of adenosylcobalamin (vitamin B12). Nat Prod Rep 19:390-412 (2002) PMID:12195810
* Zayas CL and Escalante-Semerena JC. Reassessment of the late steps of coenzyme B12 synthesis in Salmonella enterica:  evidence that dephosphorylation of adenosylcobalamin-5'-phosphate by the CobC phosphatase is the last step of the pathway. J Bacteriol 189:2210-8 (2007) PMID:17209023
